# Dusp8 (dual specificity phosphatase 8)

Organism: Mus musculus
Source: PhosphoSitePlus regulatory sites

Modified sites with a known effect (3):
- S515 phosphorylation: GWVPPLDsPGTPSPD | function: enzymatic activity, inhibited | process: signaling pathway regulation | note: activates JNK pathway | PMID 22100391
- T518 phosphorylation: PPLDSPGtPSPDGPW | function: enzymatic activity, inhibited | process: signaling pathway regulation | note: activates JNK pathway | PMID 22100391
- S520 phosphorylation: LDSPGTPsPDGPWCF | function: enzymatic activity, inhibited | process: signaling pathway regulation | note: activates JNK pathway | PMID 22100391

Protein type: EC 3.1.3.16; EC 3.1.3.48; Motility/polarity/chemotaxis; PHOSPHATASE; Protein phosphatase, dual-specificity
UniProt: O09112
